Kinetic measurements of one enzymatic reaction
Armoracia rusticana: peroxidase (EC 1.11.1.7), PRXC1C (P15233), PRXC1B (P15232). Source: Stereospecificity of horseradish peroxidase (PMID 15653431).
  forward direction

Reaction: H2O2 + D-Dopa <-> 2 H2O + Oxidized donor (SABIO-RK)
MetaNetX Reaction: MNXR133406